MNXR97759: D-ornithine oxidase, perixosomal

Reaction: D-ornithine (MNXM1148) + O2 (MNXM735438) + H2O (WATER) = 5-amino-2-oxopentanoate (MNXM1714) + NH4(+) (MNXM729302) + H2O2 (MNXM732620)
Mass and charge balanced.
Compounds:
- D-ornithine (MNXM1148; chebi:57668), C5H13N2O2, charge 1, SMILES [NH3+]CCC[C@@H]([NH3+])C(=O)[O-]
- O2 (MNXM735438; chebi:15379), O2, charge 0, SMILES O=O
- H2O (WATER; mnx:WATER), H2O, charge 0, SMILES [H]O[H]
- 5-amino-2-oxopentanoate (MNXM1714; chebi:58802), C5H9NO3, charge 0, SMILES [NH3+]CCCC(=O)C(=O)[O-]
- NH4(+) (MNXM729302; chebi:28938), H4N, charge 1, SMILES [H][N+]([H])([H])[H]
- H2O2 (MNXM732620; chebi:16240), H2O2, charge 0, SMILES [H]OO[H]
EC numbers: 1.4.3.3 (D-amino-acid oxidase)

The same reaction in each source database:
- BiGG DORNOp (D-ornithine oxidase, perixosomal): Hydrogen peroxide + Ammonium + 5-Amino-2-oxopentanoate = H2O H2O + O2 O2 + D-Ornithine
- KEGG R02457 (D-ornithine:oxygen oxidoreductase (deaminating)): D-Ornithine + H2O + Oxygen <=> 5-Amino-2-oxopentanoic acid + Ammonia + Hydrogen peroxide
- Rhea 78255: D-ornithine + O2 + H2O = 5-amino-2-oxopentanoate + H2O2 + NH4(+)
- ModelSEED rxn01778 (D-Ornithine:oxygen oxidoreductase (deaminating); R02457): H2O + O2 + D-Ornithine = NH3 + H2O2 + 2-Oxo-5-aminovalerate
- VMH DORNOp: O2 + Water + D-ornithinium(1+) => Hydrogen peroxide + Ammonium + 5-amino-2-oxopentanoic acid
